Ortholog: alpha-amylase
KEGG ortholog K01176
Symbol: AMY, amyA, malS
EC: 3.2.1.1

Reactions catalysed
* Starch + H2O <=> Dextrin + Starch (R02108)
* Starch <=> Dextrin + Maltose (R02112)
* Maltodextrin + H2O <=> Maltose (R11262)

Pathways
* Starch and sucrose metabolism (map00500)
* Metabolic pathways (map01100)
* Biosynthesis of secondary metabolites (map01110)
* Salivary secretion (map04970)
* Pancreatic secretion (map04972)
* Carbohydrate digestion and absorption (map04973)

Functional classification
* Enzymes > 3. Hydrolases > 3.2  Glycosylases > 3.2.1  Glycosidases, i.e. enzymes that hydrolyse O- and S-glycosyl compounds > 3.2.1.1  alpha-amylase

Genes in model organisms
* Homo sapiens (human): 124905666, 124905668, 128966568, 128966570, AMY1A, AMY1B, AMY1C, AMY2A, AMY2B
* Mus musculus (house mouse): Amy2a1, Amy2a4, Amy2a3, Amy2a2, Amy2a5, Amy1, Amy2b
* Drosophila melanogaster (fruit fly): Amy-d, Amy-p, Amyrel
* Caenorhabditis elegans (nematode): C50B6.7
* Arabidopsis thaliana (thale cress): AMY3, AMY2, AMY1
* Escherichia coli K-12 MG1655: amyA, malS
* Bacillus subtilis subsp. subtilis 168: amyE
* Rattus norvegicus (rat): 103689940, 120100609, 120100610, Amy1, Amy2a3
* Danio rerio (zebrafish): amy2al1, amy2a, amy2al2
* Schizosaccharomyces pombe (fission yeast): aah1, SPOM_SPCC11E10.09C, aah3, meu7, aah2, SPOM_SPAC27E2.01, mde5
* Oryza sativa japonica (Japanese rice): 4325575, 4330830, AMY1.1, 4335737, AMY1.5, AMY1.4, AMY1.3, AMY1.2, 4347265, AMY1.6

Cross-references
* COG: COG0366
* GO: 0004556
* CAZy: GH13

References
* Janecek S. alpha-Amylase family: molecular biology and evolution. Prog Biophys Mol Biol 67:67-97 (1997) PMID:9401418
* Janecek S. Sequence similarities and evolutionary relationships of microbial, plant and animal alpha-amylases. Eur J Biochem 224:519-24 (1994) PMID:7925367
